Organism: Homo sapiens

Regulation collected from pathway and interaction resources:
1. AR (Androgen receptor) regulates transcription of [this gene product] [HTRIdb; PMID 20610535]
2. Binding partners, no direction known: ABT1 [HuRI, IntAct; PMID 25416956, 32296183]; AKAP17A [HuRI, IntAct; PMID 25416956, 31515488, 32296183]; ARHGEF3 [HuRI, IntAct; PMID 25416956, 29892012, 32296183]; ATP5PO [HuRI, IntAct; PMID 25416956, 32296183]; BEX2 [HuRI, IntAct; PMID 25416956, 32296183]; BYSL [HuRI, InnateDB, IntAct; PMID 25416956, 32296183]; CCDC85B [HPRD, SPIKE; PMID 16189514]; CDC73 [HINT, HuRI, IntAct; PMID 25910212, 21900206, 25416956, 32296183]; CDCA7L [HuRI, IntAct; PMID 25416956, 29892012, 32296183]; COIL [HPRD, SPIKE; PMID 16713569, 17145710]; DDX6 [HuRI, IntAct; PMID 25416956, 32296183]; ELOA2 [HPRD, SPIKE; PMID 16189514, 17145710]; EMD [HINT, IntAct; PMID 25910212, 25416956]; ENKD1 [HINT, HPRD, IntAct; PMID 36949045, 16189514, 25416956]; FAM133A [HuRI, IntAct; PMID 25416956, 32296183]; FAM161A [HuRI, IntAct; PMID 25416956, 32296183]; GCC1 [HuRI, IntAct; PMID 25416956, 32296183]; HMGB4 [HuRI, IntAct; PMID 25416956, 32296183]; HSPD1 [HINT, IntAct; PMID 26871637, 25416956]; KANK2 [HuRI, IntAct; PMID 25416956, 32296183]; KANSL1 [HPRD, IntAct, SPIKE; PMID 16189514, 25416956]; KAT7 [HPRD, SPIKE; PMID 16189514, 17145710]; LAMTOR5 [HuRI, IntAct; PMID 25416956, 32296183]; LENG1 [HuRI, IntAct; PMID 25416956, 31515488, 32296183]; MCM10 [HPRD, SPIKE; PMID 16189514]; METTL17 [HINT, IntAct; PMID 26871637, 25416956, 29892012]; MFAP1 [HuRI, IntAct; PMID 25416956, 32296183]; MMTAG2 [HuRI, IntAct; PMID 19060904, 32296183]; NKAPD1 [HuRI, IntAct; PMID 25416956, 32296183]; NRIP1 [HINT, HPRD, IntAct, SPIKE; PMID 35914814, 16189514, 19060904, 17145710]
3. Binding partners, no direction known: PIMREG [HINT, IntAct; PMID 26871637, 25416956]; PRPF31 [HINT, HuRI, IntAct; PMID 25910212, 25416956, 32296183]; PSMA1 [HuRI, IntAct; PMID 25416956, 32296183]; RBM10 [HINT, HuRI, IntAct; PMID 26871637, 32296183]; RBM10 [HINT, HuRI, IntAct; PMID 26871637, 32296183]; RCOR3 [HPRD, SPIKE; PMID 16189514]; SMARCE1 [HuRI, IntAct; PMID 25416956, 32296183]; SYTL5 [HuRI, IntAct; PMID 25416956, 31515488]; TRIM29 [HPRD, IntAct, SPIKE; PMID 16189514, 25416956, 31515488, 17145710]; TSFM [HINT, HuRI, IntAct; PMID 25910212, 32296183]; TSGA10IP [HuRI, IntAct; PMID 25416956, 31515488, 32296183]; TXLNB [HuRI, IntAct; PMID 25416956, 31515488, 32296183]; UTP14A [HPRD, SPIKE; PMID 16189514, 17145710]; UTP25 [HuRI, IntAct; PMID 25416956, 29892012, 31515488, 32296183]; YJU2 [HuRI, IntAct; PMID 25416956, 32296183]; ZBTB16 [HPRD, HuRI, IntAct, SPIKE; PMID 16189514, 32296183]; ZBTB24 [HuRI, IntAct; PMID 25416956, 32296183]; ZGPAT [HINT, HuRI, IntAct; PMID 26871637, 25416956, 31515488, 32296183]; ZNF227 [HuRI, IntAct; PMID 25416956, 31515488, 32296183]; ZNF239 [HuRI, IntAct; PMID 25416956, 32296183]; ZNF264 [HuRI, IntAct; PMID 32296183]; ZNF266 [HuRI, IntAct; PMID 25416956, 32296183]; ZNF329 [HuRI, IntAct; PMID 25416956, 31515488, 32296183]; ZNF366 [HuRI, IntAct; PMID 25416956, 29892012, 31515488, 32296183]; ZNF408 [HPRD, HuRI, IntAct, SPIKE; PMID 16189514, 19060904, 25416956, 32296183, 17145710]; ZNF417 [HuRI, IntAct; PMID 25416956, 32296183]; ZNF426 [HPRD, SPIKE; PMID 16189514, 17145710]; ZNF490 [HuRI, IntAct; PMID 25416956, 31515488, 32296183]; ZNF587 [HuRI, IntAct; PMID 25416956, 32296183]

Intercellular roles and location: intracellular

Target: CEP70
Identifier: Q8NHQ1
Protein name: Centrosomal protein of 70 kDa